Lexanopadol (USAN/INN)
KEGG drug D11760

[Properties]
Formula: C23H25FN2O
Exact mass: 364.1951
Mol weight: 364.45

[Efficacy]
Analgesic

[Comment]
Treatment of acute and chronic pain requiring opioid analgesia

[Cross-references]
CAS: 1357348-09-4
PubChem: 405226626
